# Erythromycin D
KEGG compound C06633

Properties:
Formula: C36H65NO12
Exact mass: 703.4507
Mol weight: 703.90

Reactions:
Erythromycin D + NADPH + H+ + Oxygen <=> Erythromycin C + NADP+ + H2O (R05522, EC 1.14.13.154)
dTDP-D-desosamine + 3-O-alpha-Mycarosylerythronolide B <=> Erythromycin D + dTDP (R05531, EC 2.4.1.278)
S-Adenosyl-L-methionine + Erythromycin D <=> S-Adenosyl-L-homocysteine + Erythromycin B (R05532, EC 2.1.1.254)

Pathways:
Biosynthesis of 12-, 14- and 16-membered macrolides (map00522)
Metabolic pathways (map01100)
Biosynthesis of secondary metabolites (map01110)

Modules:
Erythromycin biosynthesis, propanoyl-CoA + methylmalonyl-CoA => deoxyerythronolide B => erythromycin A/B (M00774)

Classification:
Lipids > PK  Polyketides > PK04 Macrolides and lactone polyketides

Cross-references:
PubChem: 8859
ChEBI: 28331
LIPIDMAPS: LMPK04000010
PDB-CCD: EY5[PDBj]
NIKKAJI: J318B
